DRP2: pathway-derived functional interactions
Reactome functional interaction network. Organism: Homo sapiens.

- DRP2 is functionally linked, without direction, to [same complex, shared input] DAG1, LAMA2, LAMB1, LAMC1, PRX, UTRN.